# NrdR regulon

Organism: Azorhizobium caulinodans ORS 571
Source: RegPrecise 3
Regulator type: Transcription factor
Regulation mode: repressor
Size: 1 genes in 1 operons
Method: comparative genomics reconstruction; positions are relative to the first gene's start codon

Regulated operons:
- nrdJ. Site: TCACTATATTTAGTAG at -262 (score 5.1). Genes: nrdJ (AZC_1268): Ribonucleotide reductase of class II (coenzyme B12-dependent) (EC 1.17.4.1).

Biological process: Deoxyribonucleotide biosynthesis
Effector: Deoxyribonucleotides
Regulator family: NrdR
Regulator locus tag: AZC_1262
Regulog: NrdR - Rhizobiales
